Prolactin signaling pathway - Homo sapiens (human)
KEGG pathway hsa04917
Organism: Homo sapiens (human) (Eukaryotes > Animals > Mammals > Primates)
Class: Organismal Systems > Endocrine system

Prolactin (PRL) is a polypeptide hormone known to be involved in a wide range of biological functions including osmoregulation, lactation, reproduction, growth and development, endocrinology and metabolism, brain and behavior, and immunomodulation. PRL mediates its action through PRLR, a transmembrane protein of the hematopoietin cytokine receptor superfamily. At the protein level, the long PRLR isoform (long-R) and several short PRLR isoforms (short-R) have been detected. Acting through the long-R, PRL activates many signaling cascades including Jak2/Stat, the major cascade, Src kinase, phosphatidylinositol-3-kinase (PI3K)/AKT, and mitogen-activated protein kinase (MAPK) pathways. PRL cannot activate Jak2/Stat5 through the short-R, but can activate pathways including MAPK and PI3K pathways.

[Interactions and regulation]
- PRL activates PRLR.
- PRLR activates JAK2.
- JAK2 activates SHC2 group (SHC2, SHC4, SHC3, SHC1).
- SHC2 group activates SRC and GRB2.
- SRC activates PIK3CA group (PIK3CA, PIK3CB, PIK3CD, PIK3R1, PIK3R2, PIK3R3).
- PIK3CA group activates Phosphatidylinositol-3,4,5-trisphosphate.
- Phosphatidylinositol-3,4,5-trisphosphate activates AKT3/AKT1/AKT2.
- AKT3/AKT1/AKT2 inhibits FOXO3 by phosphorylation.
- FOXO3 induces expression of GALT.
- GRB2 activates SOS1/SOS2.
- SOS1/SOS2 activates HRAS/KRAS/NRAS.
- HRAS/KRAS/NRAS activates RAF1 and MAPK8/MAPK9/MAPK10.
- MAPK8/MAPK9/MAPK10 activates MAPK14 group (MAPK14, MAPK11, MAPK13, MAPK12).
- MAPK14 group activates MAPK1/MAPK3.
- MAPK1/MAPK3 indirectly activates FOS.
- FOS induces expression of CCND1.
- RAF1 activates MAP2K1/MAP2K2 by phosphorylation.
- RAF1 activates PIK3CA group.
- RAF1 activates Phosphatidylinositol-3,4,5-trisphosphate.
- AKT3/AKT1/AKT2 inhibits GSK3B by phosphorylation.
- GSK3B inhibits CCND1 by phosphorylation.
- MAP2K1/MAP2K2 activates MAPK1/MAPK3 by phosphorylation.
- JAK2 activates STAT1 group (STAT1, STAT3, STAT5A, STAT5B).
- STAT1 group induces expression of CCND1, CISH, TNFSF11, ELF5, CSN2, LHCGR, ESR1/ESR2, IRF1, TH, PRLR, SLC2A2, GCK, CCND2 and INS.
- CISH inhibits PRLR.
- SOCS4 group (SOCS4, SOCS7, SOCS1, SOCS2, SOCS3, SOCS6, SOCS5) inhibits JAK2 and STAT1 group.
- TNFSF11 activates TNFRSF11A.
- TNFRSF11A indirectly activates NFKB1/RELA.
- NFKB1/RELA induces expression of CCND1.
- CGA/LHB activates LHCGR.
- LHCGR indirectly activates CYP17A1.

[Genes]
- AKT3 (10000): AKT serine/threonine kinase 3 [K04456; EC 2.7.11.1]
- CGA (1081): glycoprotein hormones, alpha polypeptide [K08522]
- P3R3URF-PIK3R3 (110117499): P3R3URF-PIK3R3 readthrough [K02649]
- CISH (1154): cytokine inducible SH2 containing protein [K04701]
- SOCS4 (122809): suppressor of cytokine signaling 4 [K04697]
- MAPK14 (1432): mitogen-activated protein kinase 14 [K04441; EC 2.7.11.24]
- CSN2 (1447): casein beta [K17107]
- CYP17A1 (1586): cytochrome P450 family 17 subfamily A member 1 [K00512; EC 1.14.14.19, 1.14.14.32]
- ELF5 (2001): E74 like ETS transcription factor 5 [K17101]
- AKT1 (207): AKT serine/threonine kinase 1 [K04456; EC 2.7.11.1]
- AKT2 (208): AKT serine/threonine kinase 2 [K04456; EC 2.7.11.1]
- ESR1 (2099): estrogen receptor 1 [K08550]
- ESR2 (2100): estrogen receptor 2 [K08551]
- FOXO3 (2309): forkhead box O3 [K09408]
- FOS (2353): Fos proto-oncogene, AP-1 transcription factor subunit [K04379]
- SHC2 (25759): SHC adaptor protein 2 [K06279, K17447]
- GALT (2592): galactose-1-phosphate uridylyltransferase [K00965; EC 2.7.7.12]
- GCK (2645): glucokinase [K12407; EC 2.7.1.2]
- GRB2 (2885): growth factor receptor bound protein 2 [K04364]
- GSK3B (2932): glycogen synthase kinase 3 beta [K03083; EC 2.7.11.26]
- SOCS7 (30837): suppressor of cytokine signaling 7 [K04699]
- HRAS (3265): HRas proto-oncogene, GTPase [K02833]
- INS (3630): insulin [K04526]
- IRF1 (3659): interferon regulatory factor 1 [K09444]
- JAK2 (3717): Janus kinase 2 [K04447; EC 2.7.10.2]
- KRAS (3845): KRAS proto-oncogene, GTPase [K07827]
- LHB (3972): luteinizing hormone subunit beta [K08521]
- LHCGR (3973): luteinizing hormone/choriogonadotropin receptor [K04248]
- SHC4 (399694): SHC adaptor protein 4 [K06279, K17449]
- NFKB1 (4790): nuclear factor kappa B subunit 1 [K02580]
- NRAS (4893): NRAS proto-oncogene, GTPase [K07828]
- PIK3CA (5290): phosphatidylinositol-4,5-bisphosphate 3-kinase catalytic subunit alpha [K00922; EC 2.7.1.153]
- PIK3CB (5291): phosphatidylinositol-4,5-bisphosphate 3-kinase catalytic subunit beta [K00922; EC 2.7.1.153]
- PIK3CD (5293): phosphatidylinositol-4,5-bisphosphate 3-kinase catalytic subunit delta [K00922; EC 2.7.1.153]
- PIK3R1 (5295): phosphoinositide-3-kinase regulatory subunit 1 [K02649]
- PIK3R2 (5296): phosphoinositide-3-kinase regulatory subunit 2 [K02649]
- SHC3 (53358): SHC adaptor protein 3 [K06279, K17448]
- MAPK1 (5594): mitogen-activated protein kinase 1 [K04371; EC 2.7.11.24]
- MAPK3 (5595): mitogen-activated protein kinase 3 [K04371; EC 2.7.11.24]
- MAPK8 (5599): mitogen-activated protein kinase 8 [K04440; EC 2.7.11.24]
- MAPK11 (5600): mitogen-activated protein kinase 11 [K04441; EC 2.7.11.24]
- MAPK9 (5601): mitogen-activated protein kinase 9 [K04440; EC 2.7.11.24]
- MAPK10 (5602): mitogen-activated protein kinase 10 [K04440; EC 2.7.11.24]
- MAPK13 (5603): mitogen-activated protein kinase 13 [K04441; EC 2.7.11.24]
- MAP2K1 (5604): mitogen-activated protein kinase kinase 1 [K04368; EC 2.7.12.2]
- MAP2K2 (5605): mitogen-activated protein kinase kinase 2 [K04369; EC 2.7.12.2]
- PRL (5617): prolactin [K05439]
- PRLR (5618): prolactin receptor [K05081]
- RAF1 (5894): Raf-1 proto-oncogene, serine/threonine kinase [K04366; EC 2.7.11.1]
- CCND1 (595): cyclin D1 [K04503]
- RELA (5970): RELA proto-oncogene, NF-kB subunit [K04735]
- MAPK12 (6300): mitogen-activated protein kinase 12 [K04441; EC 2.7.11.24]
- SHC1 (6464): SHC adaptor protein 1 [K06279]
- SLC2A2 (6514): solute carrier family 2 member 2 [K07593]
- SOS1 (6654): SOS Ras/Rac guanine nucleotide exchange factor 1 [K03099]
- SOS2 (6655): SOS Ras/Rho guanine nucleotide exchange factor 2 [K03099]
- SRC (6714): SRC proto-oncogene, non-receptor tyrosine kinase [K05704; EC 2.7.10.2]
- STAT1 (6772): signal transducer and activator of transcription 1 [K11220]
- STAT3 (6774): signal transducer and activator of transcription 3 [K04692]
- STAT5A (6776): signal transducer and activator of transcription 5A [K11223]
- STAT5B (6777): signal transducer and activator of transcription 5B [K11224]
- TH (7054): tyrosine hydroxylase [K00501; EC 1.14.16.2]
- PIK3R3 (8503): phosphoinositide-3-kinase regulatory subunit 3 [K02649]
- TNFSF11 (8600): TNF superfamily member 11 [K05473]
- SOCS1 (8651): suppressor of cytokine signaling 1 [K04694]
- TNFRSF11A (8792): TNF receptor superfamily member 11a [K05147]
- SOCS2 (8835): suppressor of cytokine signaling 2 [K04695]
- CCND2 (894): cyclin D2 [K10151]
- SOCS3 (9021): suppressor of cytokine signaling 3 [K04696]
- SOCS6 (9306): suppressor of cytokine signaling 6 [K04699]
- SOCS5 (9655): suppressor of cytokine signaling 5 [K04698]

[Compounds on the reference map, across all species]
ATP; D-Glucose; L-Tyrosine; D-Glucose 6-phosphate; Androstenedione; 3,4-Dihydroxy-L-phenylalanine; Progesterone; Estrone; Estradiol-17beta; Dopamine; Phosphatidylinositol-3,4,5-trisphosphate

[Network elements]
- PRL-JAK-STAT signaling pathway (N00920): PRL -> PRLR -> JAK2 -> STAT5

[Drugs]
- Bromocriptine mesylate (USP); Cabergoline (JP19/USP/INN); Cyclofenil (JAN/INN); Terguride (JAN/INN); Bromocriptine (USAN/INN); Prinaberel (USAN/INN); Giredestrant (USAN/INN); Vepdegestrant (JAN/USAN/INN); Palazestrant (USAN/INN); Giredestrant tartrate (JAN)

[Related pathways]
- MAPK signaling pathway; PI3K-Akt signaling pathway; JAK-STAT signaling pathway; Dopaminergic synapse; Insulin secretion; Ovarian steroidogenesis; Estrogen signaling pathway

[References]
- Binart N et al. Impact of prolactin receptor isoforms on reproduction. Trends Endocrinol Metab 21:362-8 (2010) doi:10.1016/j.tem.2010.01.008
- Bachelot A and Binart N. Reproductive role of prolactin. Reproduction 133:361-9 (2007) doi:10.1530/REP-06-0299
- Hennighausen L and Robinson GW. Information networks in the mammary gland. Nat Rev Mol Cell Biol 6:715-25 (2005) doi:10.1038/nrm1714
- Bouilly J et al. Prolactin signaling mechanisms in ovary. Mol Cell Endocrinol 356:80-7 (2012) doi:10.1016/j.mce.2011.05.004
- Oakes SR et al. Prolactin regulation of mammary gland development. J Mammary Gland Biol Neoplasia 13:13-28 (2008) doi:10.1007/s10911-008-9069-5
- Frasor J and Gibori G. Prolactin regulation of estrogen receptor expression. Trends Endocrinol Metab 14:118-23 (2003) doi:10.1016/S1043-2760(03)00030-4
- Bole-Feysot C et al. Prolactin (PRL) and its receptor: actions, signal transduction pathways and phenotypes observed in PRL receptor knockout mice. Endocr Rev 19:225-68 (1998) PMID:9626554
- Weinhaus AJ et al. Regulation of glucokinase in pancreatic islets by prolactin: a mechanism for increasing glucose-stimulated insulin secretion during pregnancy. J Endocrinol 193:367-81 (2007) doi:10.1677/JOE-07-0043
- Grattan DR and Kokay IC. Prolactin: a pleiotropic neuroendocrine hormone. J Neuroendocrinol 20:752-63 (2008) doi:10.1111/j.1365-2826.2008.01736.x
- Yu-Lee LY et al. Lactogenic hormone signal transduction. Biol Reprod 58:295-301 (1998) PMID:9475379
- Tam SP et al. Tissue-specific induction of SOCS gene expression by PRL. Endocrinology 142:5015-26 (2001) doi:10.1210/endo.142.11.8466
- Halperin J et al. Prolactin signaling through the short form of its receptor represses forkhead transcription factor FOXO3 and its target gene galt causing a severe ovarian defect. Mol Endocrinol 22:513-22 (2008) doi:10.1210/me.2007-0399
- Sakamoto K et al. The Janus kinase 2 is required for expression and nuclear accumulation of cyclin D1 in proliferating mammary epithelial cells. Mol Endocrinol 21:1877-92 (2007) doi:10.1210/me.2006-0316
- Oakes SR et al. The alveolar switch: coordinating the proliferative cues and cell fate decisions that drive the formation of lobuloalveoli from ductal epithelium. Breast Cancer Res 8:207 (2006) doi:10.1186/bcr1411
